MNXR155011: Production of Ocetenoylcarnitine

Reaction: (R)-carnitine (MNXM1105737) + (2E)-octenoyl-CoA (MNXM1106007) = CoA (MNXM727276) + (4S)-4-[(2E)-2-Octenoyloxy]-4-(trimethylammonio)butanoate (MNXM744663)
Mass and charge balanced.

The same reaction in each source database:
- BiGG C81CPT1 (Production of Ocetenoylcarnitine): Coenzyme A + Octenoyl Carnitine = L-Carnitine + Octenoyl Coenzyme A
